Organism: Coxiella burnetii (strain RSA 493 / Nine Mile phase I)

Sub-pathway: heme O from protoheme
Step 1 of 1: Protoheme IX farnesyltransferase, gene cyoE (CBU_0996), UniProt Q83CV6, EC 2.5.1.141
  heme b + (2E,6E)-farnesyl diphosphate + H2O = Fe(II)-heme o + diphosphate [RHEA:28070]
  Location: Cell inner membrane; Multi-pass membrane protein
  Evidence for the pathway: by sequence model

Pathway: heme O biosynthesis (porphyrin-containing compound metabolism) in Coxiella burnetii (strain RSA 493 / Nine Mile phase I).
